Type: protein
Organism: Homo sapiens

Curated causal relations that act on it:
- GPR4 (G protein-coupled receptor 4) up-regulates the activity of [this protein] by binding.
  Evidence (PMID 35302493; Homo sapiens, HEK-293A cell; Subtype(s): G15; Source: Bouvier, Lambert; Cell line: HEK293T (Bouvier); HEK293 (Lambert); % of 1' G protein subtype (GproteinDb merged): 55%): This study describes the development and validation of a genetically encoded ebBRET-based biosensor platform allowing live-cell mapping of GPCR-G protein coupling preferences covering 12 heterotrimeric G proteins. Profiling of 100 therapeutically relevant human GPCRs resulted in 1500 pathway-specific concentration-response curves and revealed a great diversity of coupling profiles ranging from exquisite selectivity to broad promiscuity.In our dataset, which is the first using unmodified GPCRs and Gα proteins (except for Gs), 29% of the receptors coupled to only one family, whereas others displayed more promiscuity by coupling to 2, 3, or 4 families (36%, 25%, and 10%, respectively).
  Evidence (PMID 33886554; Homo sapiens, HEK-293A cell; Subtype(s): G15; Source: Bouvier, Lambert; Cell line: HEK293T (Bouvier); HEK293 (Lambert); % of 1' G protein subtype (GproteinDb merged): 55%)
- GPR52 (G protein-coupled receptor 52) up-regulates the activity of [this protein] by binding.
  Evidence (PMID 33886554; Homo sapiens, HEK-293A cell; Subtype(s): G15; Source: Lambert, Martemyanov; Cell line: HEK293 (Lambert); HEK293T (Martemyanov); % of 1' G protein subtype (GproteinDb merged): 81%)
  Evidence (PMID 37742189; Homo sapiens, HEK-293A cell; Subtype(s): G15; Source: Lambert, Martemyanov; Cell line: HEK293 (Lambert); HEK293T (Martemyanov); % of 1' G protein subtype (GproteinDb merged): 81%): Here, we quantitatively measure the enzymatic activity of GPCRs in living cells and reveal the G protein selectivity of 124 GPCRs with the exact rank order of their G protein preference. Using this information, we establish a classification of GPCRs by functional selectivity, discover the existence of a G12/13-coupled receptor, G15-coupled receptors, and a variety of subclasses for Gi/o-, Gq-, and Gs-coupled receptors, culminating in development of the predictive algorithm of G protein selectivity.
- GPR61 (G protein-coupled receptor 61) up-regulates the activity of [this protein] by binding.
  Evidence (PMID 33886554; Homo sapiens, MCF-12F cell; Subtype(s): G15; Source: Lambert; Cell line: HEK293 (Lambert); % of 1' G protein subtype (GproteinDb merged): 100%): Using this threshold G protein coupling was detected for 22 of the 48 receptors and 48 of the 240 pairings in our sample (Fig 3; S1 File). We detected constitutive coupling of 18 receptors to Gi1, 8 receptors to Gs, 6 receptors to Gq, 7 receptors to G13, and 9 receptors to G15. Of the 22 profiled receptors 11 are annotated for G protein coupling in the IUPHAR Guide to Pharmacology (GtoPdb), and within this set there was excellent agreement between our results and annotated coupling
- GPR62 (G protein-coupled receptor 62) up-regulates the activity of [this protein] by binding.
  Evidence (PMID 33886554; Homo sapiens, BT-549 cell; Subtype(s): G15; Source: Lambert; Cell line: HEK293 (Lambert); % of 1' G protein subtype (GproteinDb merged): 71%): Using this threshold G protein coupling was detected for 22 of the 48 receptors and 48 of the 240 pairings in our sample (Fig 3; S1 File). We detected constitutive coupling of 18 receptors to Gi1, 8 receptors to Gs, 6 receptors to Gq, 7 receptors to G13, and 9 receptors to G15. Of the 22 profiled receptors 11 are annotated for G protein coupling in the IUPHAR Guide to Pharmacology (GtoPdb), and within this set there was excellent agreement between our results and annotated coupling
- GPR68 (G protein-coupled receptor 68) up-regulates the activity of [this protein] by binding.
  Evidence (PMID 35302493; Homo sapiens, HEK-293A cell; Subtype(s): G15; Source: Bouvier; Cell line: HEK293T (Bouvier); % of 1' G protein subtype (GproteinDb merged): 42%): This study describes the development and validation of a genetically encoded ebBRET-based biosensor platform allowing live-cell mapping of GPCR-G protein coupling preferences covering 12 heterotrimeric G proteins. Profiling of 100 therapeutically relevant human GPCRs resulted in 1500 pathway-specific concentration-response curves and revealed a great diversity of coupling profiles ranging from exquisite selectivity to broad promiscuity.In our dataset, which is the first using unmodified GPCRs and Gα proteins (except for Gs), 29% of the receptors coupled to only one family, whereas others displayed more promiscuity by coupling to 2, 3, or 4 families (36%, 25%, and 10%, respectively).
- GRM1 (Metabotropic glutamate receptor 1) up-regulates the activity of [this protein] by binding.
  Evidence (PMID 37742189; Homo sapiens, HEK-293A cell; Subtype(s): G15; Source: Martemyanov; Cell line: HEK293T (Martemyanov); % of 1' G protein subtype (GproteinDb merged): 7%): Here, we quantitatively measure the enzymatic activity of GPCRs in living cells and reveal the G protein selectivity of 124 GPCRs with the exact rank order of their G protein preference. Using this information, we establish a classification of GPCRs by functional selectivity, discover the existence of a G12/13-coupled receptor, G15-coupled receptors, and a variety of subclasses for Gi/o-, Gq-, and Gs-coupled receptors, culminating in development of the predictive algorithm of G protein selectivity.
- GRM2 (Metabotropic glutamate receptor 2) up-regulates the activity of [this protein] by binding.
  Evidence (PMID 37742189; Homo sapiens, HEK-293A cell; Subtype(s): G15; Source: Bouvier, Martemyanov; Cell line: HEK293T (Bouvier, Martemyanov); % of 1' G protein subtype (GproteinDb merged): 48%): Here, we quantitatively measure the enzymatic activity of GPCRs in living cells and reveal the G protein selectivity of 124 GPCRs with the exact rank order of their G protein preference. Using this information, we establish a classification of GPCRs by functional selectivity, discover the existence of a G12/13-coupled receptor, G15-coupled receptors, and a variety of subclasses for Gi/o-, Gq-, and Gs-coupled receptors, culminating in development of the predictive algorithm of G protein selectivity.
  Evidence (PMID 35302493; Homo sapiens, HEK-293A cell; Subtype(s): G15; Source: Bouvier, Martemyanov; Cell line: HEK293T (Bouvier, Martemyanov); % of 1' G protein subtype (GproteinDb merged): 48%): This study describes the development and validation of a genetically encoded ebBRET-based biosensor platform allowing live-cell mapping of GPCR-G protein coupling preferences covering 12 heterotrimeric G proteins. Profiling of 100 therapeutically relevant human GPCRs resulted in 1500 pathway-specific concentration-response curves and revealed a great diversity of coupling profiles ranging from exquisite selectivity to broad promiscuity.In our dataset, which is the first using unmodified GPCRs and Gα proteins (except for Gs), 29% of the receptors coupled to only one family, whereas others displayed more promiscuity by coupling to 2, 3, or 4 families (36%, 25%, and 10%, respectively).
- GRM3 (Metabotropic glutamate receptor 3) up-regulates the activity of [this protein] by binding.
  Evidence (PMID 37742189; Homo sapiens, HEK-293A cell; Subtype(s): G15; Source: Martemyanov; Cell line: HEK293T (Martemyanov); % of 1' G protein subtype (GproteinDb merged): 2%): Here, we quantitatively measure the enzymatic activity of GPCRs in living cells and reveal the G protein selectivity of 124 GPCRs with the exact rank order of their G protein preference. Using this information, we establish a classification of GPCRs by functional selectivity, discover the existence of a G12/13-coupled receptor, G15-coupled receptors, and a variety of subclasses for Gi/o-, Gq-, and Gs-coupled receptors, culminating in development of the predictive algorithm of G protein selectivity.
- GRM5 (Metabotropic glutamate receptor 5) up-regulates the activity of [this protein] by binding.
  Evidence (PMID 35302493; Homo sapiens, HEK-293A cell; Subtype(s): G15; Source: Bouvier, Martemyanov; Cell line: HEK293T (Bouvier, Martemyanov); % of 1' G protein subtype (GproteinDb merged): 54%): This study describes the development and validation of a genetically encoded ebBRET-based biosensor platform allowing live-cell mapping of GPCR-G protein coupling preferences covering 12 heterotrimeric G proteins. Profiling of 100 therapeutically relevant human GPCRs resulted in 1500 pathway-specific concentration-response curves and revealed a great diversity of coupling profiles ranging from exquisite selectivity to broad promiscuity.In our dataset, which is the first using unmodified GPCRs and Gα proteins (except for Gs), 29% of the receptors coupled to only one family, whereas others displayed more promiscuity by coupling to 2, 3, or 4 families (36%, 25%, and 10%, respectively).
  Evidence (PMID 37742189; Homo sapiens, HEK-293A cell; Subtype(s): G15; Source: Bouvier, Martemyanov; Cell line: HEK293T (Bouvier, Martemyanov); % of 1' G protein subtype (GproteinDb merged): 54%): Here, we quantitatively measure the enzymatic activity of GPCRs in living cells and reveal the G protein selectivity of 124 GPCRs with the exact rank order of their G protein preference. Using this information, we establish a classification of GPCRs by functional selectivity, discover the existence of a G12/13-coupled receptor, G15-coupled receptors, and a variety of subclasses for Gi/o-, Gq-, and Gs-coupled receptors, culminating in development of the predictive algorithm of G protein selectivity.
- HCRTR1 (Orexin/Hypocretin receptor type 1) up-regulates the activity of [this protein] by binding.
  Evidence (PMID 31160049; Homo sapiens, HEK-293A cell; GPCR-Ga dataset): Here we systematically quantified ligand-induced interactions between 148 GPCRs and all 11 unique G alpha subunit C-termini. For each receptor, we probed chimeric G alpha subunit activation via a transforming growth factor-alpha (TGF alpha) shedding response in HEK293 cells lacking endogenous Gq/11- and G12/13- signaling.   We defined positive coupling if any member of the subfamily scored LogRAi ≥ -1 and negative coupling if all of the members scored LogRAi < -1 (Figure 3A-B). ROC analysis gives AUC = 0.78 (Figure S4A) when considering high-confidence known coupling data and suggested a threshold of LogRAi ≥ -1.0 for defining true couplings.   The score associated to this interaction has a LogRAi ≥ -1.0.
  Evidence (PMID 37742189; Homo sapiens, HEK-293A cell; Subtype(s): G15; Source: Martemyanov; Cell line: HEK293T (Martemyanov); % of 1' G protein subtype (GproteinDb merged): 3%): Here, we quantitatively measure the enzymatic activity of GPCRs in living cells and reveal the G protein selectivity of 124 GPCRs with the exact rank order of their G protein preference. Using this information, we establish a classification of GPCRs by functional selectivity, discover the existence of a G12/13-coupled receptor, G15-coupled receptors, and a variety of subclasses for Gi/o-, Gq-, and Gs-coupled receptors, culminating in development of the predictive algorithm of G protein selectivity.
- HCRTR2 (Orexin receptor type 2) up-regulates the activity of [this protein] by binding.
  Evidence (PMID 35302493; Homo sapiens, HEK-293A cell; Subtype(s): G15; Source: Bouvier; Cell line: HEK293T (Bouvier); % of 1' G protein subtype (GproteinDb merged): 40%): This study describes the development and validation of a genetically encoded ebBRET-based biosensor platform allowing live-cell mapping of GPCR-G protein coupling preferences covering 12 heterotrimeric G proteins. Profiling of 100 therapeutically relevant human GPCRs resulted in 1500 pathway-specific concentration-response curves and revealed a great diversity of coupling profiles ranging from exquisite selectivity to broad promiscuity.In our dataset, which is the first using unmodified GPCRs and Gα proteins (except for Gs), 29% of the receptors coupled to only one family, whereas others displayed more promiscuity by coupling to 2, 3, or 4 families (36%, 25%, and 10%, respectively).
- HRH1 (Histamine H1 receptor) up-regulates the activity of [this protein] by binding.
  Evidence (PMID 37742189; Homo sapiens, HEK-293A cell; Subtype(s): G15; Source: Bouvier, Martemyanov; Cell line: HEK293T (Bouvier, Martemyanov); % of 1' G protein subtype (GproteinDb merged): 73%): Here, we quantitatively measure the enzymatic activity of GPCRs in living cells and reveal the G protein selectivity of 124 GPCRs with the exact rank order of their G protein preference. Using this information, we establish a classification of GPCRs by functional selectivity, discover the existence of a G12/13-coupled receptor, G15-coupled receptors, and a variety of subclasses for Gi/o-, Gq-, and Gs-coupled receptors, culminating in development of the predictive algorithm of G protein selectivity.
  Evidence (PMID 35302493; Homo sapiens, HEK-293A cell; Subtype(s): G15; Source: Bouvier, Martemyanov; Cell line: HEK293T (Bouvier, Martemyanov); % of 1' G protein subtype (GproteinDb merged): 73%): This study describes the development and validation of a genetically encoded ebBRET-based biosensor platform allowing live-cell mapping of GPCR-G protein coupling preferences covering 12 heterotrimeric G proteins. Profiling of 100 therapeutically relevant human GPCRs resulted in 1500 pathway-specific concentration-response curves and revealed a great diversity of coupling profiles ranging from exquisite selectivity to broad promiscuity.In our dataset, which is the first using unmodified GPCRs and Gα proteins (except for Gs), 29% of the receptors coupled to only one family, whereas others displayed more promiscuity by coupling to 2, 3, or 4 families (36%, 25%, and 10%, respectively).
- HRH2 (Histamine H2 receptor) up-regulates the activity of [this protein] by binding.
  Evidence (PMID 37742189; Homo sapiens, HEK-293A cell; Subtype(s): G15; Source: Bouvier, Martemyanov; Cell line: HEK293T (Bouvier, Martemyanov); % of 1' G protein subtype (GproteinDb merged): 63%): Here, we quantitatively measure the enzymatic activity of GPCRs in living cells and reveal the G protein selectivity of 124 GPCRs with the exact rank order of their G protein preference. Using this information, we establish a classification of GPCRs by functional selectivity, discover the existence of a G12/13-coupled receptor, G15-coupled receptors, and a variety of subclasses for Gi/o-, Gq-, and Gs-coupled receptors, culminating in development of the predictive algorithm of G protein selectivity.
  Evidence (PMID 35302493; Homo sapiens, HEK-293A cell; Subtype(s): G15; Source: Bouvier, Martemyanov; Cell line: HEK293T (Bouvier, Martemyanov); % of 1' G protein subtype (GproteinDb merged): 63%): This study describes the development and validation of a genetically encoded ebBRET-based biosensor platform allowing live-cell mapping of GPCR-G protein coupling preferences covering 12 heterotrimeric G proteins. Profiling of 100 therapeutically relevant human GPCRs resulted in 1500 pathway-specific concentration-response curves and revealed a great diversity of coupling profiles ranging from exquisite selectivity to broad promiscuity.In our dataset, which is the first using unmodified GPCRs and Gα proteins (except for Gs), 29% of the receptors coupled to only one family, whereas others displayed more promiscuity by coupling to 2, 3, or 4 families (36%, 25%, and 10%, respectively).
- HTR1A (5-hydroxytryptamine receptor 1A) up-regulates the activity of [this protein] by binding.
  Evidence (PMID 37742189; Homo sapiens, HEK-293A cell; Subtype(s): G15; Source: Bouvier, Martemyanov; Cell line: HEK293T (Bouvier, Martemyanov); % of 1' G protein subtype (GproteinDb merged): 41%): Here, we quantitatively measure the enzymatic activity of GPCRs in living cells and reveal the G protein selectivity of 124 GPCRs with the exact rank order of their G protein preference. Using this information, we establish a classification of GPCRs by functional selectivity, discover the existence of a G12/13-coupled receptor, G15-coupled receptors, and a variety of subclasses for Gi/o-, Gq-, and Gs-coupled receptors, culminating in development of the predictive algorithm of G protein selectivity.
  Evidence (PMID 35302493; Homo sapiens, HEK-293A cell; Subtype(s): G15; Source: Bouvier, Martemyanov; Cell line: HEK293T (Bouvier, Martemyanov); % of 1' G protein subtype (GproteinDb merged): 41%): This study describes the development and validation of a genetically encoded ebBRET-based biosensor platform allowing live-cell mapping of GPCR-G protein coupling preferences covering 12 heterotrimeric G proteins. Profiling of 100 therapeutically relevant human GPCRs resulted in 1500 pathway-specific concentration-response curves and revealed a great diversity of coupling profiles ranging from exquisite selectivity to broad promiscuity.In our dataset, which is the first using unmodified GPCRs and Gα proteins (except for Gs), 29% of the receptors coupled to only one family, whereas others displayed more promiscuity by coupling to 2, 3, or 4 families (36%, 25%, and 10%, respectively).
- HTR1B (5-hydroxytryptamine receptor 1B) up-regulates the activity of [this protein] by binding.
  Evidence (PMID 35302493; Homo sapiens, HEK-293A cell; Subtype(s): G15; Source: Bouvier; Cell line: HEK293T (Bouvier); % of 1' G protein subtype (GproteinDb merged): 36%): This study describes the development and validation of a genetically encoded ebBRET-based biosensor platform allowing live-cell mapping of GPCR-G protein coupling preferences covering 12 heterotrimeric G proteins. Profiling of 100 therapeutically relevant human GPCRs resulted in 1500 pathway-specific concentration-response curves and revealed a great diversity of coupling profiles ranging from exquisite selectivity to broad promiscuity.In our dataset, which is the first using unmodified GPCRs and Gα proteins (except for Gs), 29% of the receptors coupled to only one family, whereas others displayed more promiscuity by coupling to 2, 3, or 4 families (36%, 25%, and 10%, respectively).
- HTR1E (5-hydroxytryptamine receptor 1E) up-regulates the activity of [this protein] by binding.
  Evidence (PMID 37742189; Homo sapiens, HEK-293A cell; Subtype(s): G15; Source: Martemyanov; Cell line: HEK293T (Martemyanov); % of 1' G protein subtype (GproteinDb merged): 2%): Here, we quantitatively measure the enzymatic activity of GPCRs in living cells and reveal the G protein selectivity of 124 GPCRs with the exact rank order of their G protein preference. Using this information, we establish a classification of GPCRs by functional selectivity, discover the existence of a G12/13-coupled receptor, G15-coupled receptors, and a variety of subclasses for Gi/o-, Gq-, and Gs-coupled receptors, culminating in development of the predictive algorithm of G protein selectivity.
- HTR2A (5-hydroxytryptamine receptor 2A) up-regulates the activity of [this protein] by binding.
  Evidence (PMID 37742189; Homo sapiens, HEK-293A cell; Subtype(s): G15; Source: Bouvier, Martemyanov; Cell line: HEK293T (Bouvier, Martemyanov); % of 1' G protein subtype (GproteinDb merged): 55%): Here, we quantitatively measure the enzymatic activity of GPCRs in living cells and reveal the G protein selectivity of 124 GPCRs with the exact rank order of their G protein preference. Using this information, we establish a classification of GPCRs by functional selectivity, discover the existence of a G12/13-coupled receptor, G15-coupled receptors, and a variety of subclasses for Gi/o-, Gq-, and Gs-coupled receptors, culminating in development of the predictive algorithm of G protein selectivity.
  Evidence (PMID 35302493; Homo sapiens, HEK-293A cell; Subtype(s): G15; Source: Bouvier, Martemyanov; Cell line: HEK293T (Bouvier, Martemyanov); % of 1' G protein subtype (GproteinDb merged): 55%): This study describes the development and validation of a genetically encoded ebBRET-based biosensor platform allowing live-cell mapping of GPCR-G protein coupling preferences covering 12 heterotrimeric G proteins. Profiling of 100 therapeutically relevant human GPCRs resulted in 1500 pathway-specific concentration-response curves and revealed a great diversity of coupling profiles ranging from exquisite selectivity to broad promiscuity.In our dataset, which is the first using unmodified GPCRs and Gα proteins (except for Gs), 29% of the receptors coupled to only one family, whereas others displayed more promiscuity by coupling to 2, 3, or 4 families (36%, 25%, and 10%, respectively).
- HTR2B (5-hydroxytryptamine receptor 2B) up-regulates the activity of [this protein] by binding.
  Evidence (PMID 35302493; Homo sapiens, HEK-293A cell; Subtype(s): G15; Source: Bouvier; Cell line: HEK293T (Bouvier); % of 1' G protein subtype (GproteinDb merged): 45%): This study describes the development and validation of a genetically encoded ebBRET-based biosensor platform allowing live-cell mapping of GPCR-G protein coupling preferences covering 12 heterotrimeric G proteins. Profiling of 100 therapeutically relevant human GPCRs resulted in 1500 pathway-specific concentration-response curves and revealed a great diversity of coupling profiles ranging from exquisite selectivity to broad promiscuity.In our dataset, which is the first using unmodified GPCRs and Gα proteins (except for Gs), 29% of the receptors coupled to only one family, whereas others displayed more promiscuity by coupling to 2, 3, or 4 families (36%, 25%, and 10%, respectively).
- HTR2C (5-hydroxytryptamine receptor 2C) up-regulates the activity of [this protein] by binding.
  Evidence (PMID 37742189; Homo sapiens, HEK-293A cell; Subtype(s): G15; Source: Bouvier, Martemyanov; Cell line: HEK293T (Bouvier, Martemyanov); % of 1' G protein subtype (GproteinDb merged): 49%): Here, we quantitatively measure the enzymatic activity of GPCRs in living cells and reveal the G protein selectivity of 124 GPCRs with the exact rank order of their G protein preference. Using this information, we establish a classification of GPCRs by functional selectivity, discover the existence of a G12/13-coupled receptor, G15-coupled receptors, and a variety of subclasses for Gi/o-, Gq-, and Gs-coupled receptors, culminating in development of the predictive algorithm of G protein selectivity.
  Evidence (PMID 35302493; Homo sapiens, HEK-293A cell; Subtype(s): G15; Source: Bouvier, Martemyanov; Cell line: HEK293T (Bouvier, Martemyanov); % of 1' G protein subtype (GproteinDb merged): 49%): This study describes the development and validation of a genetically encoded ebBRET-based biosensor platform allowing live-cell mapping of GPCR-G protein coupling preferences covering 12 heterotrimeric G proteins. Profiling of 100 therapeutically relevant human GPCRs resulted in 1500 pathway-specific concentration-response curves and revealed a great diversity of coupling profiles ranging from exquisite selectivity to broad promiscuity.In our dataset, which is the first using unmodified GPCRs and Gα proteins (except for Gs), 29% of the receptors coupled to only one family, whereas others displayed more promiscuity by coupling to 2, 3, or 4 families (36%, 25%, and 10%, respectively).
  Evidence (PMID 31160049; Homo sapiens, HEK-293A cell; GPCR-Ga dataset): Here we systematically quantified ligand-induced interactions between 148 GPCRs and all 11 unique G alpha subunit C-termini. For each receptor, we probed chimeric G alpha subunit activation via a transforming growth factor-alpha (TGF alpha) shedding response in HEK293 cells lacking endogenous Gq/11- and G12/13- signaling.   We defined positive coupling if any member of the subfamily scored LogRAi ≥ -1 and negative coupling if all of the members scored LogRAi < -1 (Figure 3A-B). ROC analysis gives AUC = 0.78 (Figure S4A) when considering high-confidence known coupling data and suggested a threshold of LogRAi ≥ -1.0 for defining true couplings.   The score associated to this interaction has a LogRAi ≥ -1.0.
- HTR4 (5-hydroxytryptamine receptor 4) up-regulates the activity of [this protein] by binding.
  Evidence (PMID 37742189; Homo sapiens, HEK-293A cell; Subtype(s): G15; Source: Martemyanov; Cell line: HEK293T (Martemyanov); % of 1' G protein subtype (GproteinDb merged): 9%): Here, we quantitatively measure the enzymatic activity of GPCRs in living cells and reveal the G protein selectivity of 124 GPCRs with the exact rank order of their G protein preference. Using this information, we establish a classification of GPCRs by functional selectivity, discover the existence of a G12/13-coupled receptor, G15-coupled receptors, and a variety of subclasses for Gi/o-, Gq-, and Gs-coupled receptors, culminating in development of the predictive algorithm of G protein selectivity.
- HTR6 (5-hydroxytryptamine receptor 6) up-regulates the activity of [this protein] by binding.
  Evidence (PMID 37742189; Homo sapiens, HEK-293A cell; Subtype(s): G15; Source: Martemyanov; Cell line: HEK293T (Martemyanov); % of 1' G protein subtype (GproteinDb merged): 26%): Here, we quantitatively measure the enzymatic activity of GPCRs in living cells and reveal the G protein selectivity of 124 GPCRs with the exact rank order of their G protein preference. Using this information, we establish a classification of GPCRs by functional selectivity, discover the existence of a G12/13-coupled receptor, G15-coupled receptors, and a variety of subclasses for Gi/o-, Gq-, and Gs-coupled receptors, culminating in development of the predictive algorithm of G protein selectivity.
- KISS1R (KiSS-1 receptor) up-regulates the activity of [this protein] by binding.
  Evidence (PMID 37742189; Homo sapiens, HEK-293A cell; Subtype(s): G15; Source: Martemyanov; Cell line: HEK293T (Martemyanov); % of 1' G protein subtype (GproteinDb merged): 29%): Here, we quantitatively measure the enzymatic activity of GPCRs in living cells and reveal the G protein selectivity of 124 GPCRs with the exact rank order of their G protein preference. Using this information, we establish a classification of GPCRs by functional selectivity, discover the existence of a G12/13-coupled receptor, G15-coupled receptors, and a variety of subclasses for Gi/o-, Gq-, and Gs-coupled receptors, culminating in development of the predictive algorithm of G protein selectivity.
- LPAR1 (Lysophosphatidic acid receptor 1) up-regulates the activity of [this protein] by binding.
  Evidence (PMID 31160049; Homo sapiens, HEK-293A cell; GPCR-Ga dataset): Here we systematically quantified ligand-induced interactions between 148 GPCRs and all 11 unique G alpha subunit C-termini. For each receptor, we probed chimeric G alpha subunit activation via a transforming growth factor-alpha (TGF alpha) shedding response in HEK293 cells lacking endogenous Gq/11- and G12/13- signaling.   We defined positive coupling if any member of the subfamily scored LogRAi ≥ -1 and negative coupling if all of the members scored LogRAi < -1 (Figure 3A-B). ROC analysis gives AUC = 0.78 (Figure S4A) when considering high-confidence known coupling data and suggested a threshold of LogRAi ≥ -1.0 for defining true couplings.   The score associated to this interaction has a LogRAi ≥ -1.0.
  Evidence (PMID 35302493; Homo sapiens, HEK-293A cell; Subtype(s): G15; Source: Bouvier; Cell line: HEK293T (Bouvier); % of 1' G protein subtype (GproteinDb merged): 69%): This study describes the development and validation of a genetically encoded ebBRET-based biosensor platform allowing live-cell mapping of GPCR-G protein coupling preferences covering 12 heterotrimeric G proteins. Profiling of 100 therapeutically relevant human GPCRs resulted in 1500 pathway-specific concentration-response curves and revealed a great diversity of coupling profiles ranging from exquisite selectivity to broad promiscuity.In our dataset, which is the first using unmodified GPCRs and Gα proteins (except for Gs), 29% of the receptors coupled to only one family, whereas others displayed more promiscuity by coupling to 2, 3, or 4 families (36%, 25%, and 10%, respectively).
- LPAR2 (Lysophosphatidic acid receptor 2) up-regulates the activity of [this protein] by binding.
  Evidence (PMID 35302493; Homo sapiens, HEK-293A cell; Subtype(s): G15; Source: Bouvier; Cell line: HEK293T (Bouvier); % of 1' G protein subtype (GproteinDb merged): 73%): This study describes the development and validation of a genetically encoded ebBRET-based biosensor platform allowing live-cell mapping of GPCR-G protein coupling preferences covering 12 heterotrimeric G proteins. Profiling of 100 therapeutically relevant human GPCRs resulted in 1500 pathway-specific concentration-response curves and revealed a great diversity of coupling profiles ranging from exquisite selectivity to broad promiscuity.In our dataset, which is the first using unmodified GPCRs and Gα proteins (except for Gs), 29% of the receptors coupled to only one family, whereas others displayed more promiscuity by coupling to 2, 3, or 4 families (36%, 25%, and 10%, respectively).
- LPAR3 (Lysophosphatidic acid receptor 3) up-regulates the activity of [this protein] by binding.
  Evidence (PMID 31160049; Homo sapiens, HEK-293A cell; GPCR-Ga dataset): Here we systematically quantified ligand-induced interactions between 148 GPCRs and all 11 unique G alpha subunit C-termini. For each receptor, we probed chimeric G alpha subunit activation via a transforming growth factor-alpha (TGF alpha) shedding response in HEK293 cells lacking endogenous Gq/11- and G12/13- signaling.   We defined positive coupling if any member of the subfamily scored LogRAi ≥ -1 and negative coupling if all of the members scored LogRAi < -1 (Figure 3A-B). ROC analysis gives AUC = 0.78 (Figure S4A) when considering high-confidence known coupling data and suggested a threshold of LogRAi ≥ -1.0 for defining true couplings.   The score associated to this interaction has a LogRAi ≥ -1.0.
- LTB4R (Leukotriene B4 receptor 1) up-regulates the activity of [this protein] by binding.
  Evidence (PMID 35302493; Homo sapiens, HEK-293A cell; Subtype(s): G15; Source: Bouvier; Cell line: HEK293T (Bouvier); % of 1' G protein subtype (GproteinDb merged): 97%): This study describes the development and validation of a genetically encoded ebBRET-based biosensor platform allowing live-cell mapping of GPCR-G protein coupling preferences covering 12 heterotrimeric G proteins. Profiling of 100 therapeutically relevant human GPCRs resulted in 1500 pathway-specific concentration-response curves and revealed a great diversity of coupling profiles ranging from exquisite selectivity to broad promiscuity.In our dataset, which is the first using unmodified GPCRs and Gα proteins (except for Gs), 29% of the receptors coupled to only one family, whereas others displayed more promiscuity by coupling to 2, 3, or 4 families (36%, 25%, and 10%, respectively).
- MC1R (Melanocyte-stimulating hormone receptor) up-regulates the activity of [this protein] by binding.
  Evidence (PMID 37742189; Homo sapiens, HEK-293A cell; Subtype(s): G15; Source: Martemyanov; Cell line: HEK293T (Martemyanov); % of 1' G protein subtype (GproteinDb merged): 5%): Here, we quantitatively measure the enzymatic activity of GPCRs in living cells and reveal the G protein selectivity of 124 GPCRs with the exact rank order of their G protein preference. Using this information, we establish a classification of GPCRs by functional selectivity, discover the existence of a G12/13-coupled receptor, G15-coupled receptors, and a variety of subclasses for Gi/o-, Gq-, and Gs-coupled receptors, culminating in development of the predictive algorithm of G protein selectivity.
- MC3R (Melanocortin receptor 3) up-regulates the activity of [this protein] by binding.
  Evidence (PMID 37742189; Homo sapiens, HEK-293A cell; Subtype(s): G15; Source: Bouvier, Martemyanov; Cell line: HEK293T (Bouvier, Martemyanov); % of 1' G protein subtype (GproteinDb merged): 97%): Here, we quantitatively measure the enzymatic activity of GPCRs in living cells and reveal the G protein selectivity of 124 GPCRs with the exact rank order of their G protein preference. Using this information, we establish a classification of GPCRs by functional selectivity, discover the existence of a G12/13-coupled receptor, G15-coupled receptors, and a variety of subclasses for Gi/o-, Gq-, and Gs-coupled receptors, culminating in development of the predictive algorithm of G protein selectivity.
  Evidence (PMID 31160049; Homo sapiens, HEK-293A cell; GPCR-Ga dataset): Here we systematically quantified ligand-induced interactions between 148 GPCRs and all 11 unique G alpha subunit C-termini. For each receptor, we probed chimeric G alpha subunit activation via a transforming growth factor-alpha (TGF alpha) shedding response in HEK293 cells lacking endogenous Gq/11- and G12/13- signaling.   We defined positive coupling if any member of the subfamily scored LogRAi ≥ -1 and negative coupling if all of the members scored LogRAi < -1 (Figure 3A-B). ROC analysis gives AUC = 0.78 (Figure S4A) when considering high-confidence known coupling data and suggested a threshold of LogRAi ≥ -1.0 for defining true couplings.   The score associated to this interaction has a LogRAi ≥ -1.0.
  Evidence (PMID 35302493; Homo sapiens, HEK-293A cell; Subtype(s): G15; Source: Bouvier, Martemyanov; Cell line: HEK293T (Bouvier, Martemyanov); % of 1' G protein subtype (GproteinDb merged): 97%): This study describes the development and validation of a genetically encoded ebBRET-based biosensor platform allowing live-cell mapping of GPCR-G protein coupling preferences covering 12 heterotrimeric G proteins. Profiling of 100 therapeutically relevant human GPCRs resulted in 1500 pathway-specific concentration-response curves and revealed a great diversity of coupling profiles ranging from exquisite selectivity to broad promiscuity.In our dataset, which is the first using unmodified GPCRs and Gα proteins (except for Gs), 29% of the receptors coupled to only one family, whereas others displayed more promiscuity by coupling to 2, 3, or 4 families (36%, 25%, and 10%, respectively).
- MC4R (Melanocortin receptor 4) up-regulates the activity of [this protein] by binding.
  Evidence (PMID 37742189; Homo sapiens, HEK-293A cell; Subtype(s): G15; Source: Bouvier, Martemyanov; Cell line: HEK293T (Bouvier, Martemyanov); % of 1' G protein subtype (GproteinDb merged): 62%): Here, we quantitatively measure the enzymatic activity of GPCRs in living cells and reveal the G protein selectivity of 124 GPCRs with the exact rank order of their G protein preference. Using this information, we establish a classification of GPCRs by functional selectivity, discover the existence of a G12/13-coupled receptor, G15-coupled receptors, and a variety of subclasses for Gi/o-, Gq-, and Gs-coupled receptors, culminating in development of the predictive algorithm of G protein selectivity.
  Evidence (PMID 35302493; Homo sapiens, HEK-293A cell; Subtype(s): G15; Source: Bouvier, Martemyanov; Cell line: HEK293T (Bouvier, Martemyanov); % of 1' G protein subtype (GproteinDb merged): 62%): This study describes the development and validation of a genetically encoded ebBRET-based biosensor platform allowing live-cell mapping of GPCR-G protein coupling preferences covering 12 heterotrimeric G proteins. Profiling of 100 therapeutically relevant human GPCRs resulted in 1500 pathway-specific concentration-response curves and revealed a great diversity of coupling profiles ranging from exquisite selectivity to broad promiscuity.In our dataset, which is the first using unmodified GPCRs and Gα proteins (except for Gs), 29% of the receptors coupled to only one family, whereas others displayed more promiscuity by coupling to 2, 3, or 4 families (36%, 25%, and 10%, respectively).
- MC5R (Melanocortin receptor 5) up-regulates the activity of [this protein] by binding.
  Evidence (PMID 37742189; Homo sapiens, HEK-293A cell; Subtype(s): G15; Source: Martemyanov; Cell line: HEK293T (Martemyanov); % of 1' G protein subtype (GproteinDb merged): 100%): Here, we quantitatively measure the enzymatic activity of GPCRs in living cells and reveal the G protein selectivity of 124 GPCRs with the exact rank order of their G protein preference. Using this information, we establish a classification of GPCRs by functional selectivity, discover the existence of a G12/13-coupled receptor, G15-coupled receptors, and a variety of subclasses for Gi/o-, Gq-, and Gs-coupled receptors, culminating in development of the predictive algorithm of G protein selectivity.
- MCHR2 (Melanin-concentrating hormone receptor 2) up-regulates the activity of [this protein] by binding.
  Evidence (PMID 31160049; Homo sapiens, HEK-293A cell; GPCR-Ga dataset): Here we systematically quantified ligand-induced interactions between 148 GPCRs and all 11 unique G alpha subunit C-termini. For each receptor, we probed chimeric G alpha subunit activation via a transforming growth factor-alpha (TGF alpha) shedding response in HEK293 cells lacking endogenous Gq/11- and G12/13- signaling.   We defined positive coupling if any member of the subfamily scored LogRAi ≥ -1 and negative coupling if all of the members scored LogRAi < -1 (Figure 3A-B). ROC analysis gives AUC = 0.78 (Figure S4A) when considering high-confidence known coupling data and suggested a threshold of LogRAi ≥ -1.0 for defining true couplings.   The score associated to this interaction has a LogRAi ≥ -1.0.
- MRGPRD (Mas-related G protein-coupled receptor member D) up-regulates the activity of [this protein] by binding.
  Evidence (PMID 33886554; Homo sapiens, HOSE-B cell; Subtype(s): G15; Source: Lambert; Cell line: HEK293 (Lambert); % of 1' G protein subtype (GproteinDb merged): 50%): Using this threshold G protein coupling was detected for 22 of the 48 receptors and 48 of the 240 pairings in our sample (Fig 3; S1 File). We detected constitutive coupling of 18 receptors to Gi1, 8 receptors to Gs, 6 receptors to Gq, 7 receptors to G13, and 9 receptors to G15. Of the 22 profiled receptors 11 are annotated for G protein coupling in the IUPHAR Guide to Pharmacology (GtoPdb), and within this set there was excellent agreement between our results and annotated coupling
- MTNR1A (Melatonin receptor type 1A) up-regulates the activity of [this protein] by binding.
  Evidence (PMID 37742189; Homo sapiens, HEK-293A cell; Subtype(s): G15; Source: Bouvier, Martemyanov; Cell line: HEK293T (Bouvier, Martemyanov); % of 1' G protein subtype (GproteinDb merged): 48%): Here, we quantitatively measure the enzymatic activity of GPCRs in living cells and reveal the G protein selectivity of 124 GPCRs with the exact rank order of their G protein preference. Using this information, we establish a classification of GPCRs by functional selectivity, discover the existence of a G12/13-coupled receptor, G15-coupled receptors, and a variety of subclasses for Gi/o-, Gq-, and Gs-coupled receptors, culminating in development of the predictive algorithm of G protein selectivity.
  Evidence (PMID 35302493; Homo sapiens, HEK-293A cell; Subtype(s): G15; Source: Bouvier, Martemyanov; Cell line: HEK293T (Bouvier, Martemyanov); % of 1' G protein subtype (GproteinDb merged): 48%): This study describes the development and validation of a genetically encoded ebBRET-based biosensor platform allowing live-cell mapping of GPCR-G protein coupling preferences covering 12 heterotrimeric G proteins. Profiling of 100 therapeutically relevant human GPCRs resulted in 1500 pathway-specific concentration-response curves and revealed a great diversity of coupling profiles ranging from exquisite selectivity to broad promiscuity.In our dataset, which is the first using unmodified GPCRs and Gα proteins (except for Gs), 29% of the receptors coupled to only one family, whereas others displayed more promiscuity by coupling to 2, 3, or 4 families (36%, 25%, and 10%, respectively).
- MTNR1B (Melatonin receptor type 1B) up-regulates the activity of [this protein] by binding.
  Evidence (PMID 37742189; Homo sapiens, HEK-293A cell; Subtype(s): G15; Source: Bouvier, Martemyanov; Cell line: HEK293T (Bouvier, Martemyanov); % of 1' G protein subtype (GproteinDb merged): 38%): Here, we quantitatively measure the enzymatic activity of GPCRs in living cells and reveal the G protein selectivity of 124 GPCRs with the exact rank order of their G protein preference. Using this information, we establish a classification of GPCRs by functional selectivity, discover the existence of a G12/13-coupled receptor, G15-coupled receptors, and a variety of subclasses for Gi/o-, Gq-, and Gs-coupled receptors, culminating in development of the predictive algorithm of G protein selectivity.
  Evidence (PMID 35302493; Homo sapiens, HEK-293A cell; Subtype(s): G15; Source: Bouvier, Martemyanov; Cell line: HEK293T (Bouvier, Martemyanov); % of 1' G protein subtype (GproteinDb merged): 38%): This study describes the development and validation of a genetically encoded ebBRET-based biosensor platform allowing live-cell mapping of GPCR-G protein coupling preferences covering 12 heterotrimeric G proteins. Profiling of 100 therapeutically relevant human GPCRs resulted in 1500 pathway-specific concentration-response curves and revealed a great diversity of coupling profiles ranging from exquisite selectivity to broad promiscuity.In our dataset, which is the first using unmodified GPCRs and Gα proteins (except for Gs), 29% of the receptors coupled to only one family, whereas others displayed more promiscuity by coupling to 2, 3, or 4 families (36%, 25%, and 10%, respectively).

Regulated entity: GNA15 (part 3 of 4)
Identifier: P30679
Protein name: Guanine nucleotide-binding protein subunit alpha-15